Candidate Homo sapiens genes, from OCR of the figure and alias matching: ATR, ATRIP, BRCA2, LATS1, CDK2, RAD51, WRN, BLM

Caption: RASSF1A/LATS1/CDK2 pathway upon fork stalling. In response to ATR activation RASSF1A gets targeted at Serine 131 triggering LATS1 phosphorylation and interaction with CDK2. Low levels of pBRCA2-S3291 due to decreased kinase activity of CDK2 fraction bound to LATS1 secure RAD51 filament formation at stalled forks. RAD51 filaments protect nascent DNA from MRE11 nucleolitic activity that is recruited to the fork in parallel with other DNA repair factors to promote fork restart after the removal of the stalling agent. RASSF1A inactivation due to promoter methylation or the SNP at the 133A site leads to increased pBRCA2-S3291, unstable RAD51 filaments and uncontrolled nascent DNA resection. Red circles: RPA, green circles: RAD51, packman: MRE11.
Paper: Safeguarding genome stability: RASSF1A tumor suppressor regulates BRCA2 at stalled forks. Dafni Eleftheria Pefani, et al. Cell Cycle. 2015 Jun 3;14(11):1624-1630. PMC4613848, Figure 1
Pathway figure: RASSF1A/LATS1/CDK2 pathway upon fork stalling
